# Calcineurin-Calmodulin complex, alpha-R2 variant
Organism: Mus musculus
Complex Portal accession: CPX-1049
Also called: PP2B complex; CALM3:PPP3CA:PPP3R2; Protein phosphatase 2B complex; PP2BA-CANB2-CALM complex; Protein phosphatase 3 complex; CALM1:PPP3CA:PPP3R2; CnA-CnB-Calm complex; CALM2:PPP3CA:PPP3R2
Assembly: Heterotrimer

A calcium-dependent, calmodulin-stimulated protein phosphatase complex that is activated by elevated cytoplasmic calcium ion concentrations. Important for many cellular activities such as homeostasis, angiogenesis, myogenesis, adipogenesis, osteogenesis, chondrocyte differentiation, cardiovascular system development, pancreatic beta-cell proliferation, hair follicle cell differentiation and remodeling, and activities of cells of the immune. Plays a pivotal role during nervous system development and in various functions of mature central and peripheral nervous system. Regulates the NFAT signaling cascade by binding to and dephosphorylating NFAT leading to nuclear translocation of this larger complex and increasing the DNA-binding affinity of the NFAT family of transcription factors. Calcineurin also promotes nuclear retention of NFAT by masking nuclear export signals (NES) and preventing NES-dependent nuclear export. Altered calcineurin-NFAT activation can mediate both neuroprotective and neurodegenerative signals. Modulates Ca2+-dependent inactivation (CDI) of voltage-gated L-type Ca2+ channels. CDI is initiated by Ca2+ binding to channel-associated calmodulin and subsequent activation of calcineurin, which is targeted to L channels by the A-kinase-anchoring protein AKAP5. Channel activity is activated by phosphorylation of AKAP5-bound Protein Kinase A.

Properties: Calcineurin substrates share a recognition sequence of the formula PxIxIT. At low calcium concentrations, the catalytic subunit (CnA) PPP3CA exists in an inactive state, where the autoinhibitory domain (AID) binds to the active-site cleft of the catalytic domain. Upon an increase in calcium concentration the regulatory subunits Calcineurin B (PPP3R1) and Calmodulin each bind four calcium ions causing a conformational change of the regulatory domain of CnA which leads to activation of the phosphatase.

Gene Ontology: calmodulin-dependent protein phosphatase activity (GO:0033192); cytosol (GO:0005829); positive regulation of calcineurin-NFAT signaling cascade (GO:0070886); calcineurin complex (GO:0005955); negative regulation of calcium ion import across plasma membrane (GO:1905949)

Components:
iron(3+) (CHEBI:29034), 1 copy
zinc(2+) (CHEBI:29105), 1 copy
calcium(2+) (CHEBI:29108), 8 copies
UniProt P62204, 1 copy
Ppp3ca (Protein phosphatase 3 catalytic subunit alpha, UniProt P63328), 1 copy
Ppp3r2 (Calcineurin subunit B type 2, UniProt Q63811), 1 copy

EC: 3.1.3.16
Rhea reactions: RHEA:47004, RHEA:20629
Evidence: biological system reconstruction evidence based on inference from background scientific knowledge used in manual assertion (ECO:0005547)
References: PMID 11123943, PMID 17640527, PMID 9660947, PMID 22688515, PMID 22343722, PMID 15757646, PMID 8631904, PMID 18296442, PMID 11015619, PMID 27597899